thyroid hormone metabolism II (via conjugation and/or degradation) (MetaCyc pathway; reactions matched in BKMS-react)

- thyroxine 5-deiodinase (EC 1.21.99.3) [Homo sapiens DIO1, DIO3; Mus musculus Dio1, Dio3]; thyroxine 5'-deiodinase (EC 1.21.99.4) [Homo sapiens DIO1, DIO2; Mus musculus Dio1, Dio2]: 3,3',5-triiodo-L-thyronine + iodide + acceptor + H+ = L-thyroxine + reduced acceptor
   note: natural substrates
   ids: KEGG R03734,R07230; MetaCyc 1.97.1.11-RXN,THYROXINE-DEIODINASE-RXN; SABIO-RK 3494,9212; BRENDA BR47629,BR48042,BS356010,BS356011
- aryl sulfotransferase (EC 2.8.2.1) [Homo sapiens SULT1A1, SULT1A2, SULT1A3, SULT1A4, SULT1B1, SULT1C2, SULT1C3, SULT1C4; Mus musculus Sult1a1, Sult1b1, Sult1c2]: 3'-phosphoadenylylsulfate + 3,3',5-triiodo-L-thyronine = adenosine 3',5'-bisphosphate + 3,3',5-triiodo-L-thyronine 4'-sulfate
   note: natural substrates
   ids: MetaCyc RXN-10615; BRENDA BS378962
- aryl sulfotransferase (EC 2.8.2.1) [Homo sapiens SULT1A1, SULT1A2, SULT1A3, SULT1A4, SULT1B1, SULT1C2, SULT1C3, SULT1C4; Mus musculus Sult1a1, Sult1b1, Sult1c2]: 3'-phosphoadenylylsulfate + L-thyroxine = adenosine 3',5'-bisphosphate + L-thyroxine 4'-sulfate
   note: natural substrates
   ids: MetaCyc RXN-10614; BRENDA BS379001
- glucuronosyltransferase (EC 2.4.1.17) [Homo sapiens UGT1A10, UGT1A1, UGT1A3, UGT1A4, UGT1A5, UGT1A6, UGT1A7, UGT1A8, UGT1A9, UGT2A1, UGT2A2, UGT2A3; Mus musculus Ugt1a1, Ugt1a2, Ugt1a6, Ugt1a7, Ugt1a9, Ugt2a1, Ugt2a2, Ugt2a3, Ugt2b17; Arabidopsis thaliana IPUT1]: UDP-D-glucuronate + thyroxine = UDP + thyroxine beta-D-glucuronoside
   note: natural substrates, generic
   ids: MetaCyc RXN-10606,RXN-10608; BRENDA BS399092
- glucuronosyltransferase (EC 2.4.1.17) [Homo sapiens UGT1A10, UGT1A1, UGT1A3, UGT1A4, UGT1A5, UGT1A6, UGT1A7, UGT1A8, UGT1A9, UGT2A1, UGT2A2, UGT2A3; Mus musculus Ugt1a1, Ugt1a2, Ugt1a6, Ugt1a7, Ugt1a9, Ugt2a1, Ugt2a2, Ugt2a3, Ugt2b17; Arabidopsis thaliana IPUT1]: UDP-alpha-D-glucuronate + 3,5,3'-triiodo-L-thyronine = 3,5,3'-triiodo-L-thyronine phenolic beta-D-glucuronide + UDP + H+
   note: natural substrates
   ids: MetaCyc RXN-10607
- glucuronosyltransferase (EC 2.4.1.17) [Homo sapiens UGT1A10, UGT1A1, UGT1A3, UGT1A4, UGT1A5, UGT1A6, UGT1A7, UGT1A8, UGT1A9, UGT2A1, UGT2A2, UGT2A3; Mus musculus Ugt1a1, Ugt1a2, Ugt1a6, Ugt1a7, Ugt1a9, Ugt2a1, Ugt2a2, Ugt2a3, Ugt2b17; Arabidopsis thaliana IPUT1]: UDP-alpha-D-glucuronate + 3,5,3'-triiodo-L-thyronine = 3,5,3'-triiodo-L-thyronine acyl beta-D-glucuronide + UDP + H+
   note: natural substrates, generic
   ids: MetaCyc RXN-10609
- glucuronosyltransferase (EC 2.4.1.17) [Homo sapiens UGT1A10, UGT1A1, UGT1A3, UGT1A4, UGT1A5, UGT1A6, UGT1A7, UGT1A8, UGT1A9, UGT2A1, UGT2A2, UGT2A3; Mus musculus Ugt1a1, Ugt1a2, Ugt1a6, Ugt1a7, Ugt1a9, Ugt2a1, Ugt2a2, Ugt2a3, Ugt2b17; Arabidopsis thaliana IPUT1]: UDP-alpha-D-glucuronate + tetraiodothyroacetate = tetraiodothyroacetate ether glucuronide + UDP + H+
   note: natural substrates
   ids: MetaCyc RXN-10616
- glucuronosyltransferase (EC 2.4.1.17) [Homo sapiens UGT1A10, UGT1A1, UGT1A3, UGT1A4, UGT1A5, UGT1A6, UGT1A7, UGT1A8, UGT1A9, UGT2A1, UGT2A2, UGT2A3; Mus musculus Ugt1a1, Ugt1a2, Ugt1a6, Ugt1a7, Ugt1a9, Ugt2a1, Ugt2a2, Ugt2a3, Ugt2b17; Arabidopsis thaliana IPUT1]: UDP-alpha-D-glucuronate + tetraiodothyroacetate = tetraiodothyroacetate ester glucuronide + UDP
   note: natural substrates
   ids: MetaCyc RXN-10617
- glucuronosyltransferase (EC 2.4.1.17) [Homo sapiens UGT1A10, UGT1A1, UGT1A3, UGT1A4, UGT1A5, UGT1A6, UGT1A7, UGT1A8, UGT1A9, UGT2A1, UGT2A2, UGT2A3; Mus musculus Ugt1a1, Ugt1a2, Ugt1a6, Ugt1a7, Ugt1a9, Ugt2a1, Ugt2a2, Ugt2a3, Ugt2b17; Arabidopsis thaliana IPUT1]: UDP-alpha-D-glucuronate + 3,3,5-triiodothyroacetate = triiodothyroacetate ester glucuronide + UDP
   note: natural substrates
   ids: MetaCyc RXN-10618
- glucuronosyltransferase (EC 2.4.1.17) [Homo sapiens UGT1A10, UGT1A1, UGT1A3, UGT1A4, UGT1A5, UGT1A6, UGT1A7, UGT1A8, UGT1A9, UGT2A1, UGT2A2, UGT2A3; Mus musculus Ugt1a1, Ugt1a2, Ugt1a6, Ugt1a7, Ugt1a9, Ugt2a1, Ugt2a2, Ugt2a3, Ugt2b17; Arabidopsis thaliana IPUT1]: UDP-alpha-D-glucuronate + 3,3,5-triiodothyroacetate = triiodothyroacetate ether glucuronide + UDP + H+
   note: natural substrates
   ids: MetaCyc RXN-10619
- no enzyme assigned: 3,5,3'-triiodo-L-thyronine = 3,3,5-triiodothyroacetate
   note: This reaction has been postulated to involve either transamination, or oxidative deamination, with the latter mechanism more likely (reviewed in |CITS: [16131336]|).; natural substrates
   ids: MetaCyc RXN-10611
- no enzyme assigned: 3,5,3'-triiodo-L-thyronine = thyronamine
   note: This reaction represents an unknown, multi-step conversion involving deiodinations, and decarboxylation at the alanine side chain of |FRAME: LIOTHYRONINE| (reviewed in |CITS: [18279024]|).; natural substrates
   ids: MetaCyc RXN-10613
- no enzyme assigned: L-thyroxine = tetraiodothyroacetate
   note: This reaction has been postulated to involve either transamination, or oxidative deamination, with the latter mechanism more likely (reviewed in |CITS: [16131336]|). ; natural substrates
   ids: MetaCyc RXN-10610
- no enzyme assigned: L-thyroxine = 3-iodothyronamine
   note: This reaction represents an unknown, multi-step conversion involving deiodinations, and decarboxylation at the alanine side chain of |FRAME: L-THYROXINE| (reviewed in |CITS: [18279024]|).; natural substrates
   ids: MetaCyc RXN-10612
Gene names in square brackets are Swiss-Prot proteins with that EC number.